MNXR121122: reaction in the MetaNetX namespace

Reaction: beta-D-galactose (MNXM112) + D-fructose (MNXM1363862) = lactulose (MNXM727316) + H2O (WATER)
Mass and charge balanced.
EC numbers: 3.2.1

The same reaction in each source database:
- MetaCyc RXN-17726: lactulose + H2O => beta-D-galactopyranose + D-fructofuranose
- ModelSEED rxn44900: H2O + Lactulose = D-Fructose + beta D-Galactose
